Regulon: PaaR regulon
Organism: Brevibacterium linens BL2
Source: RegPrecise 3
Regulator type: Transcription factor
Regulation mode: repressor
Size: 14 genes in 4 operons
Method: comparative genomics reconstruction; positions are relative to the first gene's start codon
Biological process: Phenylacetic acid degradation
Effector: Phenylacetyl-CoA
Regulator family: TetR
Regulator locus tag: BlinB01000719
Regulog: PaaR - Micrococcineae

Regulated operons:
Operon paaA-paaB-paaC-paaD-paaE-paaJ-paaF-paaH-paaG
  Site: ACAGAACAAATGGTCAGTAAAT at -101 (score 4.2)
  paaA (BlinB01000722): Phenylacetate-CoA oxygenase, PaaA subunit
  paaB (BlinB01000723): Phenylacetate-CoA oxygenase, PaaB subunit
  paaC (BlinB01000724): Phenylacetate-CoA oxygenase, PaaC subunit
  paaD (BlinB01000725): Phenylacetate-CoA oxygenase, PaaD subunit
  paaE (BlinB01000726): Probable phenylacetic acid degradation NADH oxidoreductase paaE (EC 1.-.-.-)
  paaJ (BlinB01000727): Beta-ketoadipyl CoA thiolase (EC 2.3.1.-)
  paaF (BlinB01000728): Enoyl-CoA hydratase (EC 4.2.1.17)
  paaH (BlinB01000729): 3-hydroxybutyryl-CoA dehydrogenase (EC 1.1.1.157)
  paaG (BlinB01000730): Enoyl-CoA hydratase (EC 4.2.1.17)
Operon paaI-paaK-paaR
  Site: ATTGACCAGATGGTCGTTTATT at -138 (score 4.4)
  paaI (BlinB01000721): Phenylacetic acid degradation protein PaaI, thioesterase
  paaK (BlinB01000720): Phenylacetate-coenzyme A ligase (EC 6.2.1.30)
  paaR (BlinB01000719): transcriptional regulator, TetR family
Operon paaT
  Site: ACTAACCAATCGGTCGGTTATT at -191 (score 5.5)
  paaT (BlinB01000710): Predicted phylacetic acid transporter PaaT
Operon paaZ
  Site: AATAACCGACCGATTGGTTAGT at -101 (score 5.5)
  paaZ (BlinB01000711): Aldehyde dehydrogenase (EC 1.2.1.3), PaaZ
